benzyladenine-7-N-glucoside (cpd24518) in ModelSEED biochemistry

formula C18H21N5O5, charge 0, mass 387.0; SMILES OC[C@H]1O[C@H](n2cnc3ncnc(NCc4ccccc4)c32)[C@H](O)[C@@H](O)[C@@H]1O; InChIKey MFMRRPHRZQYKIJ-YYZLIPTLSA-N

MetaCyc CPD-4607

Formed in:
- N-Benzyladenine + UDP-GLUCOSE <=> UDP + H+ + benzyladenine-7-N-glucoside (rxn23990, EC 2.4.1.-)
- UDP-glucose + N-Benzyladenine <=> UDP + H+ + benzyladenine-7-N-glucoside (rxn23991, EC 2.4.1.-)